Reaction: H2O + Valacyclovir <-> L-Valine + Acyclovir (SABIO-RK)
MetaNetX Reaction: MNXR133627

Homo sapiens: Carboxylic ester hydrolases (EC 3.1.1).
  - H2O + Valacyclovir => Acyclovir + L-Valine; rate law Michaelis-Menten; pH 7.4, 37 °C; Km(Valacyclovir) 0.00059 M, concentration(Valacyclovir) 1e-05 to 0.005 M, Vmax 0.004667 mol s^-1 g^-1, concentration(unknown compound) 0.000213 mg/ml, kcat/Km(Valacyclovir) 2.13e+05 M^-1 s^-1, kcat 126 s^-1
Homo sapiens: Carboxylic ester hydrolases (EC 3.1.1), BPHL (Q86WA6). Source: Identification of a human valacyclovirase: biphenyl hydrolase-like protein as valacyclovir hydrolase (PMID 12732646).
  - H2O + Valacyclovir => L-Valine + Acyclovir; tissue CACO-2 cell; rate law Michaelis-Menten; recombinant; pH 7.4, 37 °C; kcat 78.7 ± 2.44 s^-1, Vmax 0.002533 ± 7.833e-05 mol s^-1 g^-1, concentration(unknown compound) 0.0001 mg/ml, Km(Valacyclovir) 0.00019 ± 2e-05 M, concentration(Valacyclovir) 4e-05 to 0.006 M, kcat/Km(Valacyclovir) 4.2e+05 M^-1 s^-1
Homo sapiens: alpha-amino-acid esterase (EC 3.1.1.43), BPHL (Q86WA6). Source: Nucleoside ester prodrug substrate specificity of liver carboxylesterase (PMID 16223870).
  - H2O + Valacyclovir => Acyclovir + L-Valine; rate law Michaelis-Menten; recombinant; pH 7.4, 37 °C; concentration(unknown compound) 0.000103 mg/ml, kcat/Km(Valacyclovir) 4.211e+05 M^-1 s^-1, Km(Valacyclovir) 0.00019 M, kcat 80 s^-1, concentration(Valacyclovir) 4e-05 to 0.006 M
Sus scrofa: carboxylesterase (EC 3.1.1.1), Q29550. Source: Nucleoside ester prodrug substrate specificity of liver carboxylesterase (PMID 16223870).
  - Valacyclovir + H2O => Acyclovir + L-Valine; tissue liver; pH 7.4, 37 °C; kcat 0.285 s^-1, concentration(unknown compound) 0.044 mg/ml, concentration(Valacyclovir) 7.8e-05 to 0.005 M, kcat/Km(Valacyclovir) 31.67 M^-1 s^-1, Km(Valacyclovir) 0.00881 M